A compound

[Properties]
* Formula: C15H14O5
* Exact mass: 274.0841
* Mol weight: 274.27

[Classification]
* Phytochemical compounds > Polyketides > Pyrones > alpha-Pyrones

The compound described above: Methysticin
KEGG compound C09952

[Cross-references]
* CAS: 495-85-2
* PubChem: 12138
* KNApSAcK: C00003005
* NIKKAJI: J6.085B
